Regulon: NF-YB2 regulon (part 4 of 4)
Species: Arabidopsis thaliana
Database: PlantRegMap
Regulator gene: AT5G47640, nuclear factor Y, subunit B2

- EMB2453 (AT4G39620), Tetratricopeptide repeat (TPR)-like superfamily protein: ChIP-seq (seedling)
- HCC2 (AT4G39740), Thioredoxin superfamily protein: ChIP-seq (seedling)
- AT4G39795, hypothetical protein (DUF581): ChIP-seq (seedling)
- CYP79B2 (AT4G39950), cytochrome P450, family 79, subfamily B, polypeptide 2: ChIP-seq (seedling)
- AT4G39955, alpha/beta-Hydrolases superfamily protein: ChIP-seq (seedling)
- AT5G01020, Protein kinase superfamily protein: ChIP-seq (seedling)
- AT5G01110, Tetratricopeptide repeat (TPR)-like superfamily protein: ChIP-seq (seedling)
- ESP4 (AT5G01400), HEAT repeat-containing protein: ChIP-seq (seedling)
- OSH1 (AT5G01580), gamma interferon responsive lysosomal thiol (GILT) reductase family protein: ChIP-seq (seedling)
- AT5G01590, histone-lysine N-methyltransferase ATXR3-like protein: ChIP-seq (seedling)
- AT5G01910, myelin transcription factor: ChIP-seq (seedling)
- AT5G02080, phosphopantothenate-cysteine ligase-like protein: ChIP-seq (seedling)
- AT5G02430, Transducin/WD40 repeat-like superfamily protein: ChIP-seq (seedling)
- AT5G02450, Ribosomal protein L36e family protein: ChIP-seq (seedling)
- MOS11 (AT5G02770), Protein MODIFIER OF SNC1 11: ChIP-seq (seedling)
- KDTA (AT5G03770), KDO transferase A: ChIP-seq (seedling)
- AT5G03795, Exostosin family protein: ChIP-seq (seedling)
- AT5G03870, Glutaredoxin family protein: ChIP-seq (seedling)
- AT5G03900, Iron-sulfur cluster biosynthesis family protein: ChIP-seq (seedling)
- BHLH101 (AT5G04150), basic helix-loop-helix (bHLH) DNA-binding superfamily protein: ChIP-seq (seedling)
- WCRKC2 (AT5G04260), WCRKC thioredoxin 2: ChIP-seq (seedling)
- AT5G04270, DHHC-type zinc finger family protein: ChIP-seq (seedling)
- AT5G04500, glycosyltransferase family protein 47: ChIP-seq (seedling)
- AT5G04600, RNA-binding (RRM/RBD/RNP motifs) family protein: ChIP-seq (seedling)
- AT5G04610, S-adenosyl-L-methionine-dependent methyltransferases superfamily protein: ChIP-seq (seedling)
- AT5G05220, uncharacterized protein: ChIP-seq (seedling)
- CHIL (AT5G05270), Chalcone-flavanone isomerase family protein: ChIP-seq (seedling)
- AT5G05510, Mad3/BUB1 homology region 1: ChIP-seq (seedling)
- AT5G05550, sequence-specific DNA binding transcription factor: ChIP-seq (seedling)
- GCP2 (AT5G05620), gamma-tubulin complex protein 2: ChIP-seq (seedling)
- NFXL2 (AT5G05660), NF-X1-type zinc finger protein NFXL2: ChIP-seq (seedling)
- ATL43 (AT5G05810), RING/U-box superfamily protein: ChIP-seq (seedling)
- AT5G05890, UDP-Glycosyltransferase superfamily protein: ChIP-seq (seedling)
- AT5G05990, Mitochondrial glycoprotein family protein: ChIP-seq (seedling)
- EIF3G2 (AT5G06000), eukaryotic translation initiation factor 3G2: ChIP-seq (seedling)
- AT5G06120, ARM repeat superfamily protein: ChIP-seq (seedling)
- AtPOT1b (AT5G06310), Nucleic acid-binding, OB-fold-like protein: ChIP-seq (seedling)
- AT5G06400, Pentatricopeptide repeat (PPR) superfamily protein: ChIP-seq (seedling)
- AT5G06660, transmembrane/coiled-coil protein (Protein of unknown function DUF106, transmembrane): ChIP-seq (seedling)
- AT5G06810, transcription termination factor family protein: ChIP-seq (seedling)
- SRF2 (AT5G06820), STRUBBELIG-receptor family 2: ChIP-seq (seedling)
- SNX2b (AT5G07120), sorting nexin 2B: ChIP-seq (seedling)
- Tudor1 (AT5G07350), TUDOR-SN protein 1: ChIP-seq (seedling)
- PIA1 (AT5G07840), Ankyrin repeat family protein: ChIP-seq (seedling)
- AT5G07860, HXXXD-type acyl-transferase family protein: ChIP-seq (seedling)
- AT5G07980, dentin sialophosphoprotein-like protein: ChIP-seq (seedling)
- TOM5 (AT5G08040), mitochondrial import receptor subunit TOM5-like protein: ChIP-seq (seedling)
- AT5G08110, UBQ, helicase-c and DEAD-like helicase domain-containing protein: ChIP-seq (seedling)
- AT5G08320, E2F-associated phosphoprotein: ChIP-seq (seedling)
- AT5G08430, SWIB/MDM2 and Plus-3 and GYF domain-containing protein: ChIP-seq (seedling)
- AT5G08460, GDSL-like Lipase/Acylhydrolase superfamily protein: ChIP-seq (seedling)
- AT5G08480, VQ motif-containing protein: ChIP-seq (seedling)
- AT5G08500, Transmembrane CLPTM1 family protein: ChIP-seq (seedling)
- AT5G08565, Transcription initiation Spt4-like protein: ChIP-seq (seedling)
- AT5G08580, Calcium-binding EF hand family protein: ChIP-seq (seedling)
- STRS2 (AT5G08620), DEA(D/H)-box RNA helicase family protein: ChIP-seq (seedling)
- AT5G08780, winged-helix DNA-binding transcription factor family protein: ChIP-seq (seedling)
- TOC64-V (AT5G09420), translocon at the outer membrane of chloroplasts 64-V: ChIP-seq (seedling)
- AT5G09430, alpha/beta-Hydrolases superfamily protein: ChIP-seq (seedling)
- AT5G09755, tRNA-Glu: ChIP-seq (seedling)
- AT5G09840, Putative endonuclease or glycosyl hydrolase: ChIP-seq (seedling)
- AT5G09880, Splicing factor, CC1-like protein: ChIP-seq (seedling)
- ABCF2 (AT5G09930), ABC transporter family protein: ChIP-seq (seedling)
- AT5G09995, uncharacterized protein: ChIP-seq (seedling)
- FD4 (AT5G10000), ferredoxin 4: ChIP-seq (seedling)
- TPPI (AT5G10100), Haloacid dehalogenase-like hydrolase (HAD) superfamily protein: ChIP-seq (seedling)
- AT5G10310, EPIDERMAL PATTERNING FACTOR-like protein: ChIP-seq (seedling)
- AT5G10620, methyltransferase: ChIP-seq (seedling)
- AT5G10880, tRNA synthetase-related / tRNA ligase-like protein: ChIP-seq (seedling)
- AT5G10900, Calcineurin-like metallo-phosphoesterase superfamily protein: ChIP-seq (seedling)
- AT5G10910, mraW methylase family protein: ChIP-seq (seedling)
- UAP56a (AT5G11170), DEAD/DEAH box RNA helicase family protein: ChIP-seq (seedling)
- UAP56b (AT5G11200), DEAD/DEAH box RNA helicase family protein: ChIP-seq (seedling)
- AT5G11240, transducin family protein / WD-40 repeat family protein: ChIP-seq (seedling)
- AT5G11250, Disease resistance protein (TIR-NBS-LRR class): ChIP-seq (seedling)
- AT5G11350, DNAse I-like superfamily protein: ChIP-seq (seedling)
- CID5 (AT5G11440), CTC-interacting domain 5: ChIP-seq (seedling)
- AT5G11460, hypothetical protein (DUF581): ChIP-seq (seedling)
- AT5G11480, P-loop containing nucleoside triphosphate hydrolases superfamily protein: ChIP-seq (seedling)
- AT5G11620, SWIM zinc finger family protein / mitogen-activated protein kinase kinase kinase (MAPKKK)-like protein: ChIP-seq (seedling)
- AT5G12010, nuclease: ChIP-seq (seedling)
- DGS1 (AT5G12290), dgd1 suppressor 1: ChIP-seq (seedling)
- AT5G12320, ankyrin repeat family protein: ChIP-seq (seedling)
- AT5G12930, inactive rhomboid protein: ChIP-seq (seedling)
- SAG29 (AT5G13170), senescence-associated gene 29: ChIP-seq (seedling)
- AT5G13225, ncRNA: ChIP-seq (seedling)
- AT5G13230, Tetratricopeptide repeat (TPR)-like superfamily protein: ChIP-seq (seedling)
- ABO1 (AT5G13680), IKI3 family protein: ChIP-seq (seedling)
- AT5G13780, Acyl-CoA N-acyltransferases (NAT) superfamily protein: ChIP-seq (seedling)
- AGL15 (AT5G13790), AGAMOUS-like 15: ChIP-seq (seedling)
- AT5G13900, Bifunctional inhibitor/lipid-transfer protein/seed storage 2S albumin superfamily protein: ChIP-seq (seedling)
- AT5G14011: ChIP-seq (seedling)
- COP13 (AT5G14250), Proteasome component (PCI) domain protein: ChIP-seq (seedling)
- PHB5 (AT5G14300), prohibitin 5: ChIP-seq (seedling)
- AT5G14360, Ubiquitin-like superfamily protein: ChIP-seq (seedling)
- AT5G14470, GHMP kinase family protein: ChIP-seq (seedling)
- AT5G14480, beta-1,4-N-acetylglucosaminyltransferase family protein: ChIP-seq (seedling)
- AT5G14530, Transducin/WD40 repeat-like superfamily protein: ChIP-seq (seedling)
- AT5G14590, Isocitrate/isopropylmalate dehydrogenase family protein: ChIP-seq (seedling)
- AT5G14680, Adenine nucleotide alpha hydrolases-like superfamily protein: ChIP-seq (seedling)
- AT5G14770, PPR repeat protein: ChIP-seq (seedling)
- AT5G14850, Alg9-like mannosyltransferase family: ChIP-seq (seedling)
- AT5G14880, Potassium transporter family protein: ChIP-seq (seedling)
- AT5G14900, helicase associated (HA2) domain-containing protein: ChIP-seq (seedling)
- AT5G15010, Tetratricopeptide repeat (TPR)-like superfamily protein: ChIP-seq (seedling)
- AT5G15022, ncRNA: ChIP-seq (seedling)
- AT5G15550, Transducin/WD40 repeat-like superfamily protein: ChIP-seq (seedling)
- AT5G15802, chaperone: ChIP-seq (seedling)
- CO (AT5G15840), B-box type zinc finger protein with CCT domain-containing protein: ChIP-seq (seedling)
- AT5G15845, ncRNA: ChIP-seq (seedling)
- SMC5 (AT5G15920), structural maintenance of chromosomes 5: ChIP-seq (seedling)
- KIN1 (AT5G15960), stress-responsive protein (KIN1) / stress-induced protein (KIN1): ChIP-seq (seedling)
- AT5G16090, RAD23 UV excision repair family protein: ChIP-seq (seedling)
- AT5G16220, Octicosapeptide/Phox/Bem1p family protein: ChIP-seq (seedling)
- AT5G16235, ncRNA: ChIP-seq (seedling)
- AT5G16250, uncharacterized protein: ChIP-seq (seedling)
- AT5G16300, Vps51/Vps67 family (components of vesicular transport) protein: ChIP-seq (seedling)
- AT5G16350, O-acyltransferase (WSD1-like) family protein: ChIP-seq (seedling)
- AT5G16460, Putative adipose-regulatory protein (Seipin): ChIP-seq (seedling)
- TOZ (AT5G16750), Transducin family protein / WD-40 repeat family protein: ChIP-seq (seedling)
- TERT (AT5G16850), telomerase reverse transcriptase: ChIP-seq (seedling)
- AT5G16860, Tetratricopeptide repeat (TPR)-like superfamily protein: ChIP-seq (seedling)
- AT5G17040, UDP-Glycosyltransferase superfamily protein: ChIP-seq (seedling)
- AT5G17070, serine/threonine-protein phosphatase 4 regulatory subunit-like protein: ChIP-seq (seedling)
- SDG40 (AT5G17240), SET domain group 40: ChIP-seq (seedling)
- AT5G17250, Alkaline-phosphatase-like family protein: ChIP-seq (seedling)
- UGP2 (AT5G17310), UDP-glucose pyrophosphorylase 2: ChIP-seq (seedling)
- AT5G17410, Spc97 / Spc98 family of spindle pole body (SBP) component: ChIP-seq (seedling)
- AT5G17660, tRNA (guanine-N-7) methyltransferase: ChIP-seq (seedling)
- AT5G17930, MIF4G domain-containing protein / MA3 domain-containing protein: ChIP-seq (seedling)
- AT5G18245, ncRNA: ChIP-seq (seedling)
- AT5G18320, ARM repeat superfamily protein: ChIP-seq (seedling)
- AT5G18380, Ribosomal protein S5 domain 2-like superfamily protein: ChIP-seq (seedling)
- AT5G18403, Putative membrane lipoprotein: ChIP-seq (seedling)
- NUFIP (AT5G18440), GATA zinc finger protein: ChIP-seq (seedling)
- AT5G18700, kinase family with ARM repeat domain-containing protein: ChIP-seq (seedling)
- AT5G18710, DNAJ heat shock amino-terminal domain protein, putative (DUF3444): ChIP-seq (seedling)
- AT5G18760, RING/U-box superfamily protein: ChIP-seq (seedling)
- AT5G18770, F-box/FBD-like domains containing protein: ChIP-seq (seedling)
- Cpn60alpha2 (AT5G18820), TCP-1/cpn60 chaperonin family protein: ChIP-seq (seedling)
- AT5G18920, Cox19-like CHCH family protein: ChIP-seq (seedling)
- AT5G18950, Tetratricopeptide repeat (TPR)-like superfamily protein: ChIP-seq (seedling)
- FRS12 (AT5G18960), FAR1-related sequence 12: ChIP-seq (seedling)
- LUL3 (AT5G19080), RING/U-box superfamily protein: ChIP-seq (seedling)
- SMG7 (AT5G19400), Telomerase activating protein Est1: ChIP-seq (seedling)
- AT5G19670, Exostosin family protein: ChIP-seq (seedling)
- AT5G19730, Pectin lyase-like superfamily protein: ChIP-seq (seedling)
- AT5G19850, alpha/beta-Hydrolases superfamily protein: ChIP-seq (seedling)
- AT5G19870, transmembrane epididymal protein (DUF716): ChIP-seq (seedling)
- AT5G19950, tudor domain protein (DUF1767): ChIP-seq (seedling)
- RPT6A (AT5G19990), regulatory particle triple-A ATPase 6A: ChIP-seq (seedling)
- AT5G20180, Ribosomal protein L36: ChIP-seq (seedling)
- CHR42 (AT5G20420), chromatin remodeling 42: ChIP-seq (seedling)
- AT5G20660, Zn-dependent exopeptidases superfamily protein: ChIP-seq (seedling)
- AT5G20670, DUF1677 family protein (DUF1677): ChIP-seq (seedling)
- RAD51 (AT5G20850), RAS associated with diabetes protein 51: ChIP-seq (seedling)
- AT5G21070, Fe(3+) dicitrate transport system permease: ChIP-seq (seedling)
- AGO9 (AT5G21150), Argonaute family protein: ChIP-seq (seedling)
- DPB2 (AT5G22110), DNA polymerase epsilon subunit B2: ChIP-seq (seedling)
- AT5G22210, aspartyl/glutamyl-tRNA (Asn/Gln) amidotransferase subunit B: ChIP-seq (seedling)
- RIN1 (AT5G22330), P-loop containing nucleoside triphosphate hydrolases superfamily protein: ChIP-seq (seedling)
- AT5G22340, NF-kappa-B inhibitor-like protein: ChIP-seq (seedling)
- QQT1 (AT5G22370), P-loop containing nucleoside triphosphate hydrolases superfamily protein: ChIP-seq (seedling)
- AT5G22540, transmembrane protein, putative (DUF247): ChIP-seq (seedling)
- AT5G22545, uncharacterized protein: ChIP-seq (seedling)
- AT5G22608, uncharacterized protein: ChIP-seq (seedling)
- AT5G22690, Disease resistance protein (TIR-NBS-LRR class) family: ChIP-seq (seedling)
- RER1 (AT5G22790), reticulata-related 1: ChIP-seq (seedling)
- AT5G22870, Late embryogenesis abundant (LEA) hydroxyproline-rich glycoprotein family: ChIP-seq (seedling)
- MYB37 (AT5G23000), myb domain protein 37: ChIP-seq (seedling)
- TGH (AT5G23080), SWAP (Suppressor-of-White-APricot)/surp domain-containing protein: ChIP-seq (seedling)
- AT5G23600, RNA 2'-phosphotransferase, Tpt1 / KptA family: ChIP-seq (seedling)
- AT5G23700, coiled-coil protein: ChIP-seq (seedling)
- AT5G24060, Pentatricopeptide repeat (PPR) superfamily protein: ChIP-seq (seedling)
- AGP41 (AT5G24105), arabinogalactan protein 41: ChIP-seq (seedling)
- WRKY30 (AT5G24110), WRKY DNA-binding protein 30: ChIP-seq (seedling)
- SIGE (AT5G24120), sigma factor E: ChIP-seq (seedling)
- ATXR6 (AT5G24330), TRITHORAX-RELATED PROTEIN 6: ChIP-seq (seedling)
- AT5G24640, uncharacterized protein: ChIP-seq (seedling)
- LSU2 (AT5G24660), response to low sulfur 2: ChIP-seq (seedling)
- AT5G24760, GroES-like zinc-binding dehydrogenase family protein: ChIP-seq (seedling)
- AT5G24840, tRNA (guanine-N-7) methyltransferase: ChIP-seq (seedling)
- GDU5 (AT5G24920), glutamine dumper 5: ChIP-seq (seedling)
- AT5G24940, Protein phosphatase 2C family protein: ChIP-seq (seedling)
- AT5G24980, uncharacterized protein: ChIP-seq (seedling)
- AT5G25070, neurofilament light protein: ChIP-seq (seedling)
- TAF5 (AT5G25150), TBP-associated factor 5: ChIP-seq (seedling)
- AT5G25430, HCO3- transporter family: ChIP-seq (seedling)
- AT5G25440, Protein kinase superfamily protein: ChIP-seq (seedling)
- AT5G25450, Cytochrome bd ubiquinol oxidase, 14kDa subunit: ChIP-seq (seedling)
- AT5G25580, uncharacterized protein: ChIP-seq (seedling)
- RD22 (AT5G25610), BURP domain-containing protein: ChIP-seq (seedling)
- AT5G25757, RNA polymerase I-associated factor PAF67: ChIP-seq (seedling)
- AT5G25990, core-2/I-branching beta-1,6-N-acetylglucosaminyltransferase family protein: ChIP-seq (seedling)
- AT5G26010, Protein phosphatase 2C family protein: ChIP-seq (seedling)
- MIR156f (AT5G26147), ncRNA: ChIP-seq (seedling)
- AT5G26200, Mitochondrial substrate carrier family protein: ChIP-seq (seedling)
- AT5G26960, Galactose oxidase/kelch repeat superfamily protein: ChIP-seq (seedling)
- ATK4 (AT5G27000), kinesin 4: ChIP-seq (seedling)
- AT5G27470, seryl-tRNA synthetase / serine-tRNA ligase: ChIP-seq (seedling)
- AT5G27510, Protein kinase superfamily protein: ChIP-seq (seedling)
- DEG14 (AT5G27660), Trypsin family protein with PDZ domain-containing protein: ChIP-seq (seedling)
- AT5G27710, T-box protein: ChIP-seq (seedling)
- AT5G27890, uncharacterized protein: ChIP-seq (seedling)
- AT5G27980, Seed maturation protein: ChIP-seq (seedling)
- AT5G27990, Pre-rRNA-processing protein TSR2, conserved region: ChIP-seq (seedling)
- AT5G28040, DNA-binding storekeeper protein-related transcriptional regulator: ChIP-seq (seedling)
- AT5G28442, quinoprotein amine dehydrogenase, beta chain-like; RIC1-like guanyl-nucleotide exchange factor: ChIP-seq (seedling)
- AT5G28630, glycine-rich protein: ChIP-seq (seedling)
- AT5G28740, Tetratricopeptide repeat (TPR)-like superfamily protein: ChIP-seq (seedling)
- AT5G28830, calcium-binding EF hand family protein: ChIP-seq (seedling)
- AT5G33390, glycine-rich protein: ChIP-seq (seedling)
- MIS12 (AT5G35520), minichromosome instability 12 (mis12)-like protein: ChIP-seq (seedling)
- AT5G35570, O-fucosyltransferase family protein: ChIP-seq (seedling)
- AT5G35732, uncharacterized protein: ChIP-seq (seedling)
- AT5G36002, ncRNA: ChIP-seq (seedling)
- AT5G36260, Eukaryotic aspartyl protease family protein: ChIP-seq (seedling)
- AT5G36280, acyl carrier protein: ChIP-seq (seedling)
- CIP4 (AT5G37190), COP1-interacting protein 4: ChIP-seq (seedling)
- AT5G37290, ARM repeat superfamily protein: ChIP-seq (seedling)
- AT5G37350, Serine/threonine-protein kinase Rio1: ChIP-seq (seedling)
- AT5G37420, hypothetical protein (DUF577): ChIP-seq (seedling)
- AT5G37470, hypothetical protein (DUF577): ChIP-seq (seedling)
- TCH2 (AT5G37770), EF hand calcium-binding protein family: ChIP-seq (seedling)
- AT5G38010, UDP-Glycosyltransferase superfamily protein: ChIP-seq (seedling)
- AT5G38040, UDP-Glycosyltransferase superfamily protein: ChIP-seq (seedling)
- AT5G38210, Protein kinase family protein: ChIP-seq (seedling)
- AT5G38220, alpha/beta-Hydrolases superfamily protein: ChIP-seq (seedling)
- AT5G38240, Protein kinase family protein: ChIP-seq (seedling)
- RBCS2B (AT5G38420), Ribulose bisphosphate carboxylase (small chain) family protein: ChIP-seq (seedling)
- AT5G38550, Mannose-binding lectin superfamily protein: ChIP-seq (seedling)
- AT5G38720, ribosomal RNA-processing 7 protein: ChIP-seq (seedling)
- AT5G38730, Tetratricopeptide repeat (TPR)-like superfamily protein: ChIP-seq (seedling)
- AT5G38840, SMAD/FHA domain-containing protein: ChIP-seq (seedling)
- AT5G38890, Nucleic acid-binding, OB-fold-like protein: ChIP-seq (seedling)
- AT5G38990, Malectin/receptor-like protein kinase family protein: ChIP-seq (seedling)
- AT5G39020, Malectin/receptor-like protein kinase family protein: ChIP-seq (seedling)
- ABCB27 (AT5G39040), transporter associated with antigen processing protein 2: ChIP-seq (seedling)
- AT5G39670, Calcium-binding EF-hand family protein: ChIP-seq (seedling)
- AIG2L (AT5G39720), avirulence induced protein 2 like protein: ChIP-seq (seedling)
- AT5G39800, Mitochondrial ribosomal protein L27: ChIP-seq (seedling)
- RLP54 (AT5G40170), receptor like protein 54: ChIP-seq (seedling)
- AT5G40180, Pmr5/Cas1p GDSL/SGNH-like acyl-esterase family protein: ChIP-seq (seedling)
- AT5G40190, RNA ligase/cyclic nucleotide phosphodiesterase family protein: ChIP-seq (seedling)
- DEG9 (AT5G40200), DegP protease 9: ChIP-seq (seedling)
- AT5G40348, ncRNA: ChIP-seq (seedling)
- AT5G40400, Pentatricopeptide repeat (PPR) superfamily protein: ChIP-seq (seedling)
- AT5G40510, Sucrase/ferredoxin-like family protein: ChIP-seq (seedling)
- AT5G40520, DNA double-strand break repair protein: ChIP-seq (seedling)
- AT5G40790, uncharacterized protein: ChIP-seq (seedling)
- AT5G40860, uncharacterized protein: ChIP-seq (seedling)
- AT5G40880, WD-40 repeat family protein / zfwd3 protein (ZFWD3): ChIP-seq (seedling)
- AT5G40981, uncharacterized protein: ChIP-seq (seedling)
- NRPB12 (AT5G41010), DNA directed RNA polymerase, 7 kDa subunit: ChIP-seq (seedling)
- AT5G41020, myb family transcription factor: ChIP-seq (seedling)
- GSTT2 (AT5G41240), glutathione S-transferase THETA 2: ChIP-seq (seedling)
- AT5G41330, BTB/POZ domain with WD40/YVTN repeat-like protein: ChIP-seq (seedling)
- AT5G41550, Disease resistance protein (TIR-NBS-LRR class) family: ChIP-seq (seedling)
- AT5G41770, crooked neck protein, putative / cell cycle protein: ChIP-seq (seedling)
- AT5G41800, Transmembrane amino acid transporter family protein: ChIP-seq (seedling)
- AT5G41870, Pectin lyase-like superfamily protein: ChIP-seq (seedling)
- POLA3 (AT5G41880), DNA primase POLA3: ChIP-seq (seedling)
- AT5G42060, DEK, chromatin associated protein: ChIP-seq (seedling)
- AT5G42110, uncharacterized protein: ChIP-seq (seedling)
- AT5G42220, Ubiquitin-like superfamily protein: ChIP-seq (seedling)
- AT5G42510, Disease resistance-responsive (dirigent-like protein) family protein: ChIP-seq (seedling)
- CYP705A12 (AT5G42580), cytochrome P450, family 705, subfamily A, polypeptide 12: ChIP-seq (seedling)
- AT5G42700, AP2/B3-like transcriptional factor family protein: ChIP-seq (seedling)
- NPQ6 (AT5G43050), YCF20-like protein (DUF565): ChIP-seq (seedling)
- TAF4 (AT5G43130), TBP-associated factor 4: ChIP-seq (seedling)
- AT5G43140, Peroxisomal membrane 22 kDa (Mpv17/PMP22) family protein: ChIP-seq (seedling)
- ZF3 (AT5G43170), zinc-finger protein 3: ChIP-seq (seedling)
- AT5G43440, 2-oxoglutarate (2OG) and Fe(II)-dependent oxygenase superfamily protein: ChIP-seq (seedling)
- AT5G43520, Cysteine/Histidine-rich C1 domain family protein: ChIP-seq (seedling)
- AT5G43870, auxin canalization protein (DUF828): ChIP-seq (seedling)
- AT5G44005, uncharacterized protein: ChIP-seq (seedling)
- AT5G44230, Pentatricopeptide repeat (PPR) superfamily protein: ChIP-seq (seedling)
- AT5G44490, FBD, F-box, Skp2-like and Leucine Rich Repeat domains containing protein: ChIP-seq (seedling)
- MCM6 (AT5G44635), minichromosome maintenance (MCM2/3/5) family protein: ChIP-seq (seedling)
- MORF4 (AT5G44780), high molecular weight subunit-like glutenin: ChIP-seq (seedling)
- LAZ5 (AT5G44870), Disease resistance protein (TIR-NBS-LRR class) family: ChIP-seq (seedling)
- AT5G45020, Glutathione S-transferase family protein: ChIP-seq (seedling)
- DCP5-L (AT5G45330), decapping 5-like protein: ChIP-seq (seedling)
- AT5G45469, uncharacterized protein: ChIP-seq (seedling)
- AT5G45630, senescence regulator (Protein of unknown function, DUF584): ChIP-seq (seedling)
- AT5G45690, histone acetyltransferase (DUF1264): ChIP-seq (seedling)
- AT5G45720, AAA-type ATPase family protein: ChIP-seq (seedling)
- CIPK20 (AT5G45820), CBL-interacting protein kinase 20: ChIP-seq (seedling)
- AT5G45990, crooked neck protein, putative / cell cycle protein: ChIP-seq (seedling)
- AT5G46040, Major facilitator superfamily protein: ChIP-seq (seedling)
- AT5G46150, LEM3 (ligand-effect modulator 3) family protein / CDC50 family protein: ChIP-seq (seedling)
- AT5G46160, Ribosomal protein L14p/L23e family protein: ChIP-seq (seedling)
- MCM3 (AT5G46280), Minichromosome maintenance (MCM2/3/5) family protein: ChIP-seq (seedling)
- RPS6 (AT5G46470), disease resistance protein (TIR-NBS-LRR class) family: ChIP-seq (seedling)
- AT5G46580, pentatricopeptide (PPR) repeat-containing protein: ChIP-seq (seedling)
- AT5G46680, Pentatricopeptide repeat (PPR-like) superfamily protein: ChIP-seq (seedling)
- MYC3 (AT5G46760), Basic helix-loop-helix (bHLH) DNA-binding family protein: ChIP-seq (seedling)
- AT5G46840, RNA-binding (RRM/RBD/RNP motifs) family protein: ChIP-seq (seedling)
- AT5G46915, transcriptional factor B3 family protein: ChIP-seq (seedling)
- AT5G46920, Intron maturase, type II family protein: ChIP-seq (seedling)
- LBA1 (AT5G47010), RNA helicase: ChIP-seq (seedling)
- AT5G47170, uncharacterized protein: ChIP-seq (seedling)
- AT5G47455, uncharacterized protein: ChIP-seq (seedling)
- AT5G47920, transcription elongation factor: ChIP-seq (seedling)
- RABA4C (AT5G47960), RAB GTPase homolog A4C: ChIP-seq (seedling)
- GFA2 (AT5G48030), gametophytic factor 2: ChIP-seq (seedling)
- AT5G48040, Ubiquitin carboxyl-terminal hydrolase family protein: ChIP-seq (seedling)
- ELP1 (AT5G48090), EDM2-like protein1: ChIP-seq (seedling)
- AT5G48240, Rrp15p protein: ChIP-seq (seedling)
- ADG1 (AT5G48300), ADP glucose pyrophosphorylase 1: ChIP-seq (seedling)
- AtSPO22 (AT5G48390), Tetratricopeptide repeat (TPR)-like superfamily protein: ChIP-seq (seedling)
- AT5G48420, uncharacterized protein: ChIP-seq (seedling)
- sks3 (AT5G48450), SKU5 similar 3: ChIP-seq (seedling)
- AT5G48480, Lactoylglutathione lyase / glyoxalase I family protein: ChIP-seq (seedling)
- AT5G48560, basic helix-loop-helix (bHLH) DNA-binding superfamily protein: ChIP-seq (seedling)
- AT5G48657, defense protein-like protein: ChIP-seq (seedling)
- AT5G48990, Galactose oxidase/kelch repeat superfamily protein: ChIP-seq (seedling)
- PRMT4A (AT5G49020), protein arginine methyltransferase 4A: ChIP-seq (seedling)
- AT5G49060, DnaJ heat shock amino-terminal domain protein (DUF1977): ChIP-seq (seedling)
- GEX2 (AT5G49150), gamete expressed 2: ChIP-seq (seedling)
- AT5G49152, ncRNA: ChIP-seq (seedling)
- AT5G49420, MADS-box transcription factor family protein: ChIP-seq (seedling)
- AT5G49500, Signal recognition particle, SRP54 subunit protein: ChIP-seq (seedling)
- PFD3 (AT5G49510), prefoldin 3: ChIP-seq (seedling)
- emb1441 (AT5G49930), zinc knuckle (CCHC-type) family protein: ChIP-seq (seedling)
- AT5G50100, Putative thiol-disulfide oxidoreductase DCC: ChIP-seq (seedling)
- AT5G50450, HCP-like superfamily protein with MYND-type zinc finger: ChIP-seq (seedling)
- AT5G50780, Histidine kinase-, DNA gyrase B-, and HSP90-like ATPase family protein: ChIP-seq (seedling)
- FUM2 (AT5G50950), FUMARASE 2: ChIP-seq (seedling)
- AT5G50970, transducin family protein / WD-40 repeat family protein: ChIP-seq (seedling)
- OLEO3 (AT5G51210), oleosin3: ChIP-seq (seedling)
- AT5G51440, HSP20-like chaperones superfamily protein: ChIP-seq (seedling)
- AT5G51620, Uncharacterized protein family (UPF0172): ChIP-seq (seedling)
- AHG1 (AT5G51760), Protein phosphatase 2C family protein: ChIP-seq (seedling)
- AT5G51770, Protein kinase superfamily protein: ChIP-seq (seedling)
- AT5G51790, basic helix-loop-helix (bHLH) DNA-binding superfamily protein: ChIP-seq (seedling)
- AT5G51830, pfkB-like carbohydrate kinase family protein: ChIP-seq (seedling)
- AT5G52380, VASCULAR-RELATED NAC-DOMAIN 6: ChIP-seq (seedling)
- FIB1 (AT5G52470), fibrillarin 1: ChIP-seq (seedling)
- AT5G52495, tRNA-Leu: ChIP-seq (seedling)
- MEF1 (AT5G52630), mitochondrial RNAediting factor 1: ChIP-seq (seedling)
- AT5G52750, Heavy metal transport/detoxification superfamily protein: ChIP-seq (seedling)
- MIR870 (AT5G52797), ncRNA: ChIP-seq (seedling)
- AT5G52800, DNA primase: ChIP-seq (seedling)
- AT5G52930, hypothetical protein (DUF295): ChIP-seq (seedling)
- AT5G52950, LIM domain protein: ChIP-seq (seedling)
- AT5G53048, ncRNA: ChIP-seq (seedling)
- AGP22 (AT5G53250), arabinogalactan protein 22: ChIP-seq (seedling)
- CB5-E (AT5G53560), cytochrome B5 isoform E: ChIP-seq (seedling)
- GRF7 (AT5G53660), growth-regulating factor 7: ChIP-seq (seedling)
- AT5G53840, F-box/RNI-like/FBD-like domains-containing protein: ChIP-seq (seedling)
- AT5G53850, haloacid dehalogenase-like hydrolase family protein: ChIP-seq (seedling)
- AT5G53990, UDP-Glycosyltransferase superfamily protein: ChIP-seq (seedling)
- AT5G54030, Cysteine/Histidine-rich C1 domain family protein: ChIP-seq (seedling)
- AT5G54130, Calcium-binding endonuclease/exonuclease/phosphatase family: ChIP-seq (seedling)
- ILL3 (AT5G54140), IAA-leucine-resistant (ILR1)-like 3: ChIP-seq (seedling)
- DFL1 (AT5G54510), Auxin-responsive GH3 family protein: ChIP-seq (seedling)
- AT5G54520, Transducin/WD40 repeat-like superfamily protein: ChIP-seq (seedling)
- DEG16 (AT5G54745), Trypsin family protein: ChIP-seq (seedling)
- AT5G54780, Ypt/Rab-GAP domain of gyp1p superfamily protein: ChIP-seq (seedling)
- RBP45A (AT5G54900), RNA-binding protein 45A: ChIP-seq (seedling)
- AT5G54910, DEA(D/H)-box RNA helicase family protein: ChIP-seq (seedling)
- FIP2 (AT5G55000), potassium channel tetramerization domain-containing protein / pentapeptide repeat-containing protein: ChIP-seq (seedling)
- IAMT1 (AT5G55250), IAA carboxylmethyltransferase 1: ChIP-seq (seedling)
- AT5G55520, kinesin-like protein: ChIP-seq (seedling)
- AT5G55830, Concanavalin A-like lectin protein kinase family protein: ChIP-seq (seedling)
- OLI2 (AT5G55920), S-adenosyl-L-methionine-dependent methyltransferases superfamily protein: ChIP-seq (seedling)
- HSP81-2 (AT5G56030), heat shock protein 81-2: ChIP-seq (seedling)
- AT5G56120, RNA polymerase II elongation factor: ChIP-seq (seedling)
- TEX1 (AT5G56130), Transducin/WD40 repeat-like superfamily protein: ChIP-seq (seedling)
- AT5G56140, RNA-binding KH domain-containing protein: ChIP-seq (seedling)
- PSL4 (AT5G56360), calmodulin-binding protein: ChIP-seq (seedling)
- Cpn60beta3 (AT5G56500), TCP-1/cpn60 chaperonin family protein: ChIP-seq (seedling)
- AT5G56730, Insulinase (Peptidase family M16) protein: ChIP-seq (seedling)
- AT5G56900, CwfJ-like family protein / zinc finger (CCCH-type) family protein: ChIP-seq (seedling)
- EMB1789 (AT5G56930), CCCH-type zinc finger family protein: ChIP-seq (seedling)
- ATLIG4 (AT5G57160), DNA ligase IV: ChIP-seq (seedling)
- AT5G57210, Ypt/Rab-GAP domain of gyp1p superfamily protein: ChIP-seq (seedling)
- XRCC3 (AT5G57450), homolog of X-ray repair cross complementing 3 (XRCC3): ChIP-seq (seedling)
- AT5G57770, auxin canalization protein (DUF828): ChIP-seq (seedling)
- MPS1 (AT5G57880), multipolar spindle 1: ChIP-seq (seedling)
- AT5G58410, HEAT/U-box domain-containing protein: ChIP-seq (seedling)
- SNX2a (AT5G58440), sorting nexin 2A: ChIP-seq (seedling)
- TAF15b (AT5G58470), TBP-associated factor 15B: ChIP-seq (seedling)
- AT5G58490, NAD(P)-binding Rossmann-fold superfamily protein: ChIP-seq (seedling)
- PLC1 (AT5G58670), phospholipase C1: ChIP-seq (seedling)
- AT5G58740, HSP20-like chaperones superfamily protein: ChIP-seq (seedling)
- AT5G58750, NAD(P)-binding Rossmann-fold superfamily protein: ChIP-seq (seedling)
- AT5G58920, homeobox prospero protein: ChIP-seq (seedling)
- AT5G59470, Mannose-P-dolichol utilization defect 1 protein: ChIP-seq (seedling)
- HSP18.2 (AT5G59720), heat shock protein 18.2: ChIP-seq (seedling)
- AT5G59740, UDP-N-acetylglucosamine (UAA) transporter family: ChIP-seq (seedling)
- RIBA3 (AT5G59750), monofunctional riboflavin biosynthesis protein RIBA 3: ChIP-seq (seedling)
- AT5G60030, uncharacterized protein: ChIP-seq (seedling)
- AT5G60140, AP2/B3-like transcriptional factor family protein: ChIP-seq (seedling)
- AT5G60142, AP2/B3-like transcriptional factor family protein: ChIP-seq (seedling)
- AT5G60150, uncharacterized protein: ChIP-seq (seedling)
- AT5G60290, uncharacterized protein: ChIP-seq (seedling)
- SIZ1 (AT5G60410), DNA-binding protein with MIZ/SP-RING zinc finger, PHD-finger and SAP domain-containing protein: ChIP-seq (seedling)
- AT5G60570, Galactose oxidase/kelch repeat superfamily protein: ChIP-seq (seedling)
- AT5G60610, F-box/RNI-like superfamily protein: ChIP-seq (seedling)
- AT5G60670, Ribosomal protein L11 family protein: ChIP-seq (seedling)
- AT5G60820, RING/U-box superfamily protein: ChIP-seq (seedling)
- AT5G60840, uncharacterized protein: ChIP-seq (seedling)
- AGL8 (AT5G60910), AGAMOUS-like 8: ChIP-seq (seedling)
- PNM1 (AT5G60960), Pentatricopeptide repeat (PPR) superfamily protein: ChIP-seq (seedling)
- HDA18 (AT5G61070), histone deacetylase of the RPD3/HDA1 superfamily 18: ChIP-seq (seedling)
- AT5G61170, Ribosomal protein S19e family protein: ChIP-seq (seedling)
- AT5G61190, putative endonuclease or glycosyl hydrolase with C2H2-type zinc finger domain-containing protein: ChIP-seq (seedling)
- AT5G61220, LYR family of Fe/S cluster biogenesis protein: ChIP-seq (seedling)
- PIF7 (AT5G61270), phytochrome-interacting factor7: ChIP-seq (seedling)
- AT5G61490, uncharacterized protein: ChIP-seq (seedling)
- PFK4 (AT5G61580), phosphofructokinase 4: ChIP-seq (seedling)
- AT5G61620, myb-like transcription factor family protein: ChIP-seq (seedling)
- LFY (AT5G61850), floral meristem identity control protein LEAFY (LFY): ChIP-seq (seedling)
- AT5G61920, FLX-like protein: ChIP-seq (seedling)
- TRM25 (AT5G62170), LOW protein: M-phase inducer phosphatase-like protein: ChIP-seq (seedling)
- AT5G62560, RING/U-box superfamily protein with ARM repeat domain-containing protein: ChIP-seq (seedling)
- MOS14 (AT5G62600), ARM repeat superfamily protein: ChIP-seq (seedling)
- AT5G62660, F-box and associated interaction domains-containing protein: ChIP-seq (seedling)
- GTR2 (AT5G62680), Major facilitator superfamily protein: ChIP-seq (seedling)
- AT5G62800, Protein with RING/U-box and TRAF-like domain: ChIP-seq (seedling)
- AT5G62865, uncharacterized protein: ChIP-seq (seedling)
- AT5G63135, transcription termination factor: ChIP-seq (seedling)
- AT5G63290, Radical SAM superfamily protein: ChIP-seq (seedling)
- NDPK2 (AT5G63310), nucleoside diphosphate kinase 2: ChIP-seq (seedling)
- RMI1 (AT5G63540), recQ-mediated instability protein (DUF1767): ChIP-seq (seedling)
- AT5G63550, DEK domain-containing chromatin associated protein: ChIP-seq (seedling)
- AT5G63830, HIT-type Zinc finger family protein: ChIP-seq (seedling)
- RSW3 (AT5G63840), Glycosyl hydrolases family 31 protein: ChIP-seq (seedling)
- TOP3A (AT5G63920), topoisomerase 3alpha: ChIP-seq (seedling)
- CHR24 (AT5G63950), chromatin remodeling 24: ChIP-seq (seedling)
- AT5G63952: ChIP-seq (seedling)
- AT5G63990, Inositol monophosphatase family protein: ChIP-seq (seedling)
- XYP1 (AT5G64080), Bifunctional inhibitor/lipid-transfer protein/seed storage 2S albumin superfamily protein: ChIP-seq (seedling)
- AT5G64090, hyccin: ChIP-seq (seedling)
- AT5G64120, Peroxidase superfamily protein: ChIP-seq (seedling)
- AT5G64230, 1,8-cineole synthase: ChIP-seq (seedling)
- GCH (AT5G64300), GTP cyclohydrolase II: ChIP-seq (seedling)
- AT5G64450, NYN domain protein: ChIP-seq (seedling)
- AT5G64540, mucin-like protein: ChIP-seq (seedling)
- AT5G64680, mediator-associated protein: ChIP-seq (seedling)
- EC1.5 (AT5G64720), Egg cell-secreted-like protein (DUF1278): ChIP-seq (seedling)
- RGF9 (AT5G64770), root meristem growth factor: ChIP-seq (seedling)
- PROPEP2 (AT5G64890), elicitor peptide 2 precursor: ChIP-seq (seedling)
- PLAT3 (AT5G65158), Lipase/lipooxygenase, PLAT/LH2 family protein: ChIP-seq (seedling)
- AT5G65220, Ribosomal L29 family protein: ChIP-seq (seedling)
- AT5G65490, suppressor-like protein: ChIP-seq (seedling)
- AT5G65560, Pentatricopeptide repeat (PPR) superfamily protein: ChIP-seq (seedling)
- AT5G65609, uncharacterized protein: ChIP-seq (seedling)
- AT5G65650, sugar transporter, putative (DUF1195): ChIP-seq (seedling)
- AT5G65850, F-box and associated interaction domains-containing protein: ChIP-seq (seedling)
- AT5G65900, DEA(D/H)-box RNA helicase family protein: ChIP-seq (seedling)
- CHY1 (AT5G65940), beta-hydroxyisobutyryl-CoA hydrolase 1: ChIP-seq (seedling)
- AT5G66060, 2-oxoglutarate (2OG) and Fe(II)-dependent oxygenase superfamily protein: ChIP-seq (seedling)
- AT5G66070, RING/U-box superfamily protein: ChIP-seq (seedling)
- LARP1b (AT5G66100), winged-helix DNA-binding transcription factor family protein: ChIP-seq (seedling)
- HIPP27 (AT5G66110), Heavy metal transport/detoxification superfamily protein: ChIP-seq (seedling)
- ATRAD17 (AT5G66130), RADIATION SENSITIVE 17: ChIP-seq (seedling)
- PAD2 (AT5G66140), proteasome alpha subunit D2: ChIP-seq (seedling)
- FOLT1 (AT5G66380), folate transporter 1: ChIP-seq (seedling)
- AT5G66420, TIM-barrel signal transduction protein: ChIP-seq (seedling)
- AT5G66490, uncharacterized protein: ChIP-seq (seedling)
- AT5G66520, Tetratricopeptide repeat (TPR)-like superfamily protein: ChIP-seq (seedling)
- AT5G66558, ncRNA: ChIP-seq (seedling)
- AT5G66658, uncharacterized protein: ChIP-seq (seedling)
- AT5G66670, pectinesterase, putative (DUF677): ChIP-seq (seedling)
- HB53 (AT5G66700), homeobox 53: ChIP-seq (seedling)
- CHR1 (AT5G66750), chromatin remodeling 1: ChIP-seq (seedling)
- AT5G66755, tRNA-Glu: ChIP-seq (seedling)
- SDH1-1 (AT5G66760), succinate dehydrogenase 1-1: ChIP-seq (seedling)
- AT5G66830, F-box protein (DUF295): ChIP-seq (seedling)
- ICU2 (AT5G67100), DNA-directed DNA polymerase: ChIP-seq (seedling)
- ALC (AT5G67110), basic helix-loop-helix (bHLH) DNA-binding superfamily protein: ChIP-seq (seedling)
- AT5G67245, uncharacterized protein: ChIP-seq (seedling)
- CYP81G1 (AT5G67310), cytochrome P450, family 81, subfamily G, polypeptide 1: ChIP-seq (seedling)
- PUB49 (AT5G67530), plant U-box 49: ChIP-seq (seedling)
- DG1 (AT5G67570), Tetratricopeptide repeat (TPR)-like superfamily protein: ChIP-seq (seedling)
- FRO1 (AT5G67590), ferric reduction oxidase 1: ChIP-seq (seedling)
- AT5G67630, P-loop containing nucleoside triphosphate hydrolases superfamily protein: ChIP-seq (seedling)
